Pathway figure: SCOP localization within the neuron
Paper: SCOP/PHLPP and its functional role in the brain. Kimiko Shimizu, et al. Mol Biosyst. ;6(1):38-43. PMC3487473, F5
Text mining of the figure suggests these Homo sapiens genes: KRAS, PHLPP1, MTG1, MAP2K7, MAP2K1, MAP2K2, MAPK3, MAPK1, CREB1, CREB3, CREB5, CREB3L1, CREB3L2, CREB3L3, CREB3L4, CREM, ATF1, ATF2, PRRT2, PRKCA, PRKCB, PRKCD, PRKCE, PRKCG, PRKCH, PRKCI, PRKCQ, PRKCZ, PRKD3, AKT1, AKT2, AKT3

Caption: SCOP localization within the neuron. SCOP is expressed in the cytosol, on membranes, and in membrane rafts. SCOP colocalizes with and binds to K-Ras in membrane rafts. SCOP is also reported to have phosphatase activity in non-neuronal cells, which may have other functions in neurons. Inset: In the hippocampus, SCOP attenuates ERK1/2 activity by binding to the nucleotide-free form of K-Ras, thereby inhibiting the ERK signaling pathway. Calpain-mediated degradation of SCOP may contribute to activation of ERK1/2.
